Reaction: diphosphate + ACYL-COA + Saturated-Fatty-Acyl-CoA + AMP = ATP + CoA + Fatty-Acids
Not balanced or not checked.
Compounds:
- diphosphate (MNXM11; chebi:33019), HO7P2, charge -3, SMILES [H]OP(=O)([O-])OP(=O)([O-])[O-]
- ACYL-COA (MNXM491059; seedM:cpd22234), C22H31N7O17P3S*, charge -4, SMILES [*]C(=O)SCCNC(=O)CCNC(=O)[C@H](O)C(C)(C)COP(=O)([O-])OP(=O)([O-])OC[C@H]1O[C@@H](N2C=NC3=C(N)N=CN=C32)[C@H](O)[C@@H]1OP(=O)([O-])[O-]
- Saturated-Fatty-Acyl-CoA (MNXM728071; seedM:cpd28168), C25H37N7O17P3S*, charge -4, SMILES [*]CCCC(=O)SCCNC(=O)CCNC(=O)[C@H](O)C(C)(C)COP(=O)([O-])OP(=O)([O-])OC[C@H]1O[C@@H](N2C=NC3=C(N)N=CN=C32)[C@H](O)[C@@H]1OP(=O)([O-])[O-]
- AMP (MNXM728294; chebi:456215), C10H12N5O7P, charge -2, SMILES NC1=NC=NC2=C1N=CN2[C@@H]1O[C@H](COP(=O)([O-])[O-])[C@@H](O)[C@H]1O
- ATP (MNXM3; chebi:30616), C10H12N5O13P3, charge -4, SMILES NC1=NC=NC2=C1N=CN2[C@@H]1O[C@H](COP(=O)([O-])OP(=O)([O-])OP(=O)([O-])[O-])[C@@H](O)[C@H]1O
- CoA (MNXM727276; chebi:57287), C21H32N7O16P3S, charge -4, SMILES CC(C)(COP(=O)([O-])OP(=O)([O-])OC[C@H]1O[C@@H](N2C=NC3=C2N=CN=C3N)[C@H](O)[C@@H]1OP(=O)([O-])[O-])[C@@H](O)C(=O)NCCC(=O)NCCS
- Fatty-Acids (MNXM728578; seedM:cpd27058), CHO2*, charge 0, SMILES [*]C(=O)O[H]

The same reaction in each source database:
- ModelSEED: ATP + CoA + Fatty-Acids = PPi + AMP + ACYL-COA + Saturated-Fatty-Acyl-CoA

Names: Acyl-activating enzyme; ACYLCOASYN-RXN.d; Acyl-CoA synthetase; Fatty acid thiokinase (long-chain); Lignoceroyl-CoA synthetase; long-chain-fatty-acid--CoA ligase
EC numbers: 6.2.1.3 (long-chain-fatty-acid--CoA ligase)
Source identifiers: ModelSEED rxn27677
MetaNetX MNXR178101
